Reaction: Phosphatidylethanolamine (18:1(9Z)/18:2(9Z,12Z)) + H2O = 1-(9Z)-octadecenoyl,2-(9Z,12Z)-octadecadienoyl-sn-glycerol 3-phosphate + ethanolamine
Not balanced or not checked.
Compounds:
- Phosphatidylethanolamine (18:1(9Z)/18:2(9Z,12Z)) (MNXM146447; biggM:pe1819Z1829Z12Z)
- H2O (WATER; mnx:WATER), H2O, charge 0, SMILES [H]O[H]
- 1-(9Z)-octadecenoyl,2-(9Z,12Z)-octadecadienoyl-sn-glycerol 3-phosphate (MNXM148589; biggM:pa1819Z1829Z12Z)
- ethanolamine (MNXM218; chebi:57603), C2H8NO, charge 1, SMILES [NH3+]CCO

The same reaction in each source database:
- BiGG: Ethanolamine + H+ + 1-(9Z)-octadecenoyl,2-(9Z,12Z)-octadecadienoyl-sn-glycerol 3-phosphate = H2O H2O + Phosphatidylethanolamine (18:1(9Z)/18:2(9Z,12Z))
- ModelSEED: H2O + phosphatidylethanolamine (18:1(9Z)/18:2(9Z,12Z)) = H+ + Aminoethanol + 1-(9Z)-octadecenoyl,2-(9Z,12Z)-octadecadienoyl-sn-glycerol 3-phosphate

Names: Phospholipase D (18:1(9Z)/18:2(9Z,12Z)); phospholipase D (18:1(9Z)/18:2(9Z,12Z)); R_PLPSD1819Z1829Z12Z

Source identifiers: BiGG PLPSD1819Z1829Z12Z, ModelSEED rxn35205
MetaNetX MNXR103034
